7 reactions in ModelSEED biochemistry, ordered through shared intermediates.

1. rxn08603 | RXN0-3921.c | H2O + O2 + gamma-glutamyl-putrescine <=> NH3 + H2O2 + gamma-glutamyl-gamma-butyraldehyde
2. rxn05126 | R07417 | H2O + NAD + gamma-glutamyl-gamma-butyraldehyde => NADH + 2 H+ + gamma-Glutamyl-GABA | EC 1.2.1.-; dG'0 -8.6 +/- 0.4 kcal/mol (eQuilibrator)
3. rxn05128 | 4-(Glutamylamino)butanoate amidohydrolase | H2O + gamma-Glutamyl-GABA => L-Glutamate + GABA | EC 3.5.1.94
4. rxn05123 | glutamate putrescine ligase | ATP + L-Glutamate + Putrescine <=> ADP + Phosphate + H+ + gamma-L-Glutamylputrescine | EC 6.3.1.11; dG'0 -2.0 +/- 0.7 kcal/mol (eQuilibrator)
5. rxn05127 | R07418 | H2O + NADP + gamma-glutamyl-gamma-butyraldehyde => NADPH + 2 H+ + gamma-Glutamyl-GABA | EC 1.2.1.-; dG'0 -8.6 +/- 0.4 kcal/mol (eQuilibrator)
6. rxn26069 | RXN0-3922.c | H2O + gamma-glutamyl-gamma-butyraldehyde + NAD-P-OR-NOP <=> 2 H+ + gamma-Glutamyl-GABA + NADH-P-OR-NOP | EC 1.2.1.-
7. rxn41010 | unnamed reaction | ATP + L-Glutamate + Putrescine => ADP + Phosphate + H+ | EC 6.3.1.11

The MetaCyc pathway above is putrescine degradation II.
Classes: Putrescine Degradation; L-arginine Degradation; Amine and Polyamine Degradation; Proteinogenic Amino Acid Degradation; Amino Acid Degradation; Degradation/Utilization/Assimilation
Contained in: superpathway of ornithine degradation; superpathway of L-arginine, putrescine, and 4-aminobutanoate degradation; superpathway of L-arginine and L-ornithine degradation